L-methionine biosynthesis via de novo pathway in Cryptococcus deneoformans (strain JEC21 / ATCC MYA-565) (Cryptococcus neoformans var. neoformans serotype D)

Class: Amino-acid biosynthesis

Sub-pathway: L-homoserine from L-aspartate
Step 2 of 3: Aspartate-semialdehyde dehydrogenase, gene CNA02450, UniProt Q5KPK7, EC 1.2.1.11
  4-phospho-L-aspartate + NADPH + H(+) => L-aspartate 4-semialdehyde + phosphate + NADP(+) [RHEA:24284] PMID:26527262, PMID:29608391
  Regulation: Inhibited by the competitive inhibitor 1,4-benzoquinone and derivates such as 2-chloro-3-methoxy-1,4-naphthoquinone, 2,3-dichloro-1,4-naphthoquinone, 2-chloro-1,4-naphthoquinone, 2-bromo-1,4-naphthoquinone and 2,3-dichloro-5,8-dihydroxy-1,4-naphthoquinone.
  Location: Cytoplasm, cytosol. Nucleus
  Evidence for the pathway: experimental (PMID:26527262)
